Reaction: L-1-phosphatidyl-inositols + phosphate = 1-PHOSPHATIDYL-1D-MYO-INOSITOL-5-PHOSPHA + H2O
Mass and charge balanced.
Compounds:
- L-1-phosphatidyl-inositols (MNXM1105988; seedM:cpd27343), C11H16O13P*2, charge -1, SMILES [*]C(=O)OC[C@H](COP(=O)([O-])O[C@@H]1[C@H](O)[C@H](O)[C@@H](O)[C@H](O)[C@H]1O)OC([*])=O
- phosphate (MNXM9; chebi:43474), HO4P, charge -2, SMILES [H]OP(=O)([O-])[O-]
- 1-PHOSPHATIDYL-1D-MYO-INOSITOL-5-PHOSPHA (MNXM453138; seedM:cpd21784), C11H15O16P2*2, charge -3, SMILES [*]C(=O)OC[C@H](COP(=O)([O-])O[C@H]1[C@H](O)[C@@H](OP(=O)([O-])[O-])[C@H](O)[C@@H](O)[C@H]1O)OC([*])=O
- H2O (WATER; mnx:WATER), H2O, charge 0, SMILES [H]O[H]

The same reaction in each source database:
- ModelSEED: H2O + 1-PHOSPHATIDYL-1D-MYO-INOSITOL-5-PHOSPHA = Phosphate + L-1-phosphatidyl-inositols

Names: RXN-10962.c
EC numbers: 3.1.3.-
Source identifiers: ModelSEED rxn21265
MetaNetX MNXR175877
